A miRNA-Regulated mRNA Model in Sugarcane Internode Elongation
Integrated mRNA and small RNA sequencing reveals microRNA regulatory network associated with internode elongation in sugarcane (Saccharum officinarum L.). Lihang Qiu, et al. BMC Genomics. 2019;20:817. PMC6836457, F8

A miRNA-Regulated mRNA Model in Sugarcane Internode Elongation. Novel-m0140-5p was predicted to regulate CKX5 in “zeatin biosynthesis”. In “nitrogen metabolism” pathway, miR2592-y was predicted to regulate GDH1 isoform X2 and TPA: GDH1; novel-m0204-5p was predicted to target CLSF, chloroplastic precursor. miR1520-x, miR390-x, miR5658-x, miR6169-x, and miR8154-x were predicted to target IAA4-like, SAUR32, IAA10 isoform X2 and IAA13, respectively in “plant hormone signal transduction” pathway. These miRNAs targeted genes from “zeatin biosynthesis”, “nitrogen metabolism” and “plant hormone signal transduction” pathways participate in sugarcane internode elongation
